ZDB-PUB-180426-16 rip2
Organism: Danio rerio
Type: Gene Ontology causal activity model

Activities:
1. activity of ripk2 [PMID 29692779]
   is causally upstream of or within antibacterial innate immune response [PMID 29692779]
2. activity of nod1 [PMID 29692779]
   is causally upstream of or within regulation of MAPK cascade [PMID 29692779]

Gene products: nod1, ripk2